1,6-anhydro-N-acetylmuramate degradation in Bacillus cereus (strain 03BB102)

Class: Amino-sugar metabolism

Member: Anhydro-N-acetylmuramic acid kinase, gene anmK (BCA_2528), UniProt C1EUL0, EC 2.7.1.170
  1,6-anhydro-N-acetyl-beta-muramate + ATP + H2O = N-acetyl-D-muramate 6-phosphate + ADP + H(+) [RHEA:24952]
  Function: Catalyzes the specific phosphorylation of 1,6-anhydro-N-acetylmuramic acid (anhMurNAc) with the simultaneous cleavage of the 1,6-anhydro ring, generating MurNAc-6-P. Is required for the utilization of anhMurNAc either imported from the medium or derived from its own cell wall murein, and thus plays a role in cell wall recycling.
  Evidence for the pathway: by sequence model
